# Chloramphenicol succinate
KEGG compound C11727

Properties
* Formula: C15H16Cl2N2O8
* Exact mass: 422.0284
* Mol weight: 423.20

Classification
* Prodrugs [br08324.html]

Comment
* Same as: D07675

Cross-references
* CAS: 3544-94-3
* PubChem: 13892
* ChEBI: 3606
* PDB-CCD: CL8[PDBj]
* J-GLOBAL: J186.557I
